TBK1: pathway-derived functional interactions
Reactome functional interaction network. Organism: Homo sapiens.

- TBK1 acts on [catalysis, shared input] RPS27A, UBA52, UBB, UBC.
- TBK1 acts on and is acted on by [activation, catalysis, same complex, shared input] STING1.
- TBK1 inhibits (-) [inhibition, same complex, shared input] SIKE1.
- TBK1 is acted on by [activation] DDX41, IFI16, MRE11, PRKDC, XRCC5, XRCC6.
- TBK1 is acted on by [catalysis, inhibition, same complex, shared input] IFIH1, IRF3, MAVS, RIGI, RNF135, TRAF3, TRIM25, TRIM4.
- TBK1 is acted on by [catalysis, inhibition, shared input] IKBKE.
- TBK1 is acted on by [expression control] USF1.
- TBK1 is functionally linked, without direction, to [same complex, same reaction, shared input] DTX4, NLRP4, OPTN, RIPK1, TNF, TNFRSF1A, TRADD, TRAF2.
- TBK1 is functionally linked, without direction, to [same complex, shared input] ATG9A, BIRC2, BIRC3, CD14, CYLD, HSP90AA1, HSP90AB1, IRF7, LY96, MAP1LC3B, MFN1, MFN2, MTERF3, RBCK1, RNF31, SHARPIN, SPATA2, STAT6, TANK, TAX1BP1, TICAM1, TICAM2, TLR3, TLR4, TNFAIP3, TOMM20, TRAF6, VDAC1, VDAC2, VDAC3, ZBP1.
- TBK1 is functionally linked, without direction, to [same reaction] MIB2.
- TBK1 is inhibited by (-) [inhibition, same complex, shared input] TOMM70.
- TBK1 is inhibited by (-) [inhibition] IL18R1, IL37, NLRC3, PTPN11, SIGIRR, TREX1.